MNXR165706: heparan-alpha-glucosaminide N-acetyltransferase

Reaction: N-acetyl-alpha-D-glucosaminyl-[heparan sulfate](n) (MNXM1088799) + CoA (MNXM727276) = alpha-D-glucosaminyl-[heparan sulfate](n) (MNXM1088994) + acetyl-CoA (MNXM1104266)
Not balanced or not checked.
Compounds:
- N-acetyl-alpha-D-glucosaminyl-[heparan sulfate](n) (MNXM1088799; rheaP:11585)
- CoA (MNXM727276; chebi:57287), C21H32N7O16P3S, charge -4, SMILES CC(C)(COP(=O)([O-])OP(=O)([O-])OC[C@H]1O[C@@H](N2C=NC3=C2N=CN=C3N)[C@H](O)[C@@H]1OP(=O)([O-])[O-])[C@@H](O)C(=O)NCCC(=O)NCCS
- alpha-D-glucosaminyl-[heparan sulfate](n) (MNXM1088994; rheaP:9830)
- acetyl-CoA (MNXM1104266; chebi:57288), C23H34N7O17P3S, charge -4, SMILES CC(=O)SCCNC(=O)CCNC(=O)[C@H](O)C(C)(C)COP(=O)([O-])OP(=O)([O-])OC[C@H]1O[C@@H](N2C=NC3=C2N=CN=C3N)[C@H](O)[C@@H]1OP(=O)([O-])[O-]
EC numbers: 2.3.1.78 (heparan-alpha-glucosaminide N-acetyltransferase)

The same reaction in each source database:
- Rhea 15125: alpha-D-glucosaminyl-[heparan sulfate](n) + acetyl-CoA = N-acetyl-alpha-D-glucosaminyl-[heparan sulfate](n) + CoA + H(+)
